Casini2022 - Methanothermobacter marburgensis Marburg (BioModels MODEL2211290003): Biomass (other)
Organism: Methanothermobacter marburgensis str. Marburg
2 reactions and 2 genes.

1. PdaD: arginine decarboxylase, EC 4.1.1.19
   L-Arginine + Intracellular proton, H+_c <=> Agmatine, (4-Aminobutyl) guanidine + CO2  (cytosol)
   Genes: ISG34_06225

2. SepB: Agmatinase, Agmatine amidinohydrolase, Agmatine ureohydrolase, EC 3.5.3.11
   Agmatine, (4-Aminobutyl) guanidine + H2O => Putrescine, 1,4-Butanediamine, 1,4-Diaminobutane, Tetramethylenediamine, Butane-1,4-diamine + Urea, Carbamide  (cytosol)
   Genes: ISG34_06215

Genes: ISG34_06225, ISG34_06215